TPI1P3 (Homo sapiens): relations recorded in Comparative Toxicogenomics Database

TPI1P3 is affected by bisphenol A [PMID 31715268].